Biosynthesis of Cirratiomycin A, Cirratiomycin B in Streptomyces cirratus 248-Sq2

Organism: Streptomyces cirratus 248-Sq2 (NCBI taxon 68187)
Biosynthetic class: NRPS, Type I
Locus: LC790973.1. Evidence linking the locus to the compound: Knock-out studies [doi:10.1002/chem.202400271]
Annotation: completeness unknown, quality high, entry pending.

Compounds
- Cirratiomycin A: C31H53N9O11; SMILES [H][C@@](C)(N)[C@H](NC(=O)[C@H](C)NC(=O)C(N)(CO)CO)C(=O)N1N=CCC[C@H]1C(=O)N[C@@H](CC(C)C)C(=O)N\C(=C(/C)CC)C(=O)N[C@@H](CO)C(O)=O; bioactivity: antibacterial; structure evidence: NMR [doi:10.1080/00021369.1982.10865329]
- Cirratiomycin B: also called NPA009120; C28H47N9O11, 685.3395 Da; SMILES [H][C@@](C)(N)[C@H](NC(=O)[C@H](C)NC(=O)C(N)(CO)CO)C(=O)N1N=CCC[C@H]1C(=O)N[C@@H](C)C(=O)N\C(=C(/C)CC)C(=O)N[C@@H](CO)C(O)=O; bioactivity: antibacterial; structure evidence: NMR [doi:10.1080/00021369.1982.10865329]; database ids npatlas:NPA009120

Genes, in cluster order
- BEV36864.1: putative acyl-CoA dehydrogenase. predicted role: biosynthetic, additional; domains Acyl-CoA_dh_N, Acyl-CoA_dh_M, Acyl-CoA_dh_1
- BEV36865.1: major facilitator superfamily. predicted role: transport
- BEV36866.1: hypothetical protein
- BEV36867.1: type I polyketide synthase. predicted role: biosynthetic; domain order ACP - PKS_KS(Hybrid-KS) - PKS_AT - PKS_AT - PKS_PP - Condensation_LCL
- BEV36868.1: nonribosomal peptide synthethase. predicted role: biosynthetic; domain order AMP-binding - PCP
- BEV36869.1: beta-ketoacyl-ACP synthase. predicted role: biosynthetic; domain order PKS_KS(Trans-AT-KS) - Trans-AT_docking
- BEV36870.1: cytochrome P450. predicted role: biosynthetic, additional; domains p450
- BEV36871.1: Formyl transferase. predicted role: biosynthetic, additional
- BEV36872.1: hypothetical protein
- BEV36873.1: FBP domain-containing protein
- cirB (BEV36874.1): beta-eliminating lyase. predicted role: biosynthetic, additional; domain order Beta_elim_lyase
- cirC (BEV36875.1): cytochrome P450. predicted role: biosynthetic, additional; domains p450
- cirA1 (BEV36876.1): nonribosomapl peptide synthethase. predicted role: biosynthetic; domain order AMP-binding - PCP
- cirI (BEV36877.1): L-lysine 6-monooxygenase. predicted role: biosynthetic, additional; domains Orn_monoox
- cirT (BEV36878.1): piperazic acid synthase. predicted role: biosynthetic, additional; domains KtzT
- cirD (BEV36879.1): MbtH-like protein. predicted role: biosynthetic, additional
- cirH (BEV36880.1): D-serine/hydroxymethylserine hydroxymethyltransferase
- cirA2 (BEV36881.1): nonribosomal peptide synthethase. predicted role: biosynthetic; domain order AMP-binding - PCP
- cirA3 (BEV36882.1): nonribosomal peptide synthethase. predicted role: biosynthetic, additional; domain order Condensation_LCL
- cirA4 (BEV36883.1): nonribosomal peptide synthethase. predicted role: biosynthetic; domain order AMP-binding - PCP
- cirA5 (BEV36884.1): HD domain-containing protein
- cirE (BEV36885.1): Histidine kinase
- cirF (BEV36886.1): hypothetical protein
- cirG (BEV36887.1): glyoxalase-like protein
- cirJ (BEV36888.1): CutA1 divalent ion tolerance protein
- cirA6 (BEV36889.1): nonribosomal peptide synthethase. predicted role: biosynthetic, additional; domain order AMP-binding
- cirL (BEV36890.1): flavin-dependent oxidoreductase. predicted role: biosynthetic, additional
- cirA7 (BEV36891.1): nonribosomal peptide synthethase. predicted role: biosynthetic; domain order Condensation_LCL - AMP-binding - PCP
- cirA8 (BEV36892.1): nonribosomal peptide synthethase. predicted role: biosynthetic; domain order Condensation_LCL - PCP - Condensation_DCL - AMP-binding - PCP - Thioesterase
- cirA9 (BEV36893.1): thioesterase. predicted role: biosynthetic, additional; domain order Thioesterase
- cirM (BEV36894.1): transmembrane secretion effector. predicted role: transport
- cirA10 (BEV36895.1): nonribosomal peptide synthethase. predicted role: biosynthetic; domain order Condensation_LCL - PCP - Condensation_LCL - AMP-binding - PCP
- cirS (BEV36896.1): pyridoxal-phosphate dependent enzyme. predicted role: biosynthetic, additional; domains PALP, ATP-grasp_3, Dala_Dala_lig_C
- cirR (BEV36897.1): GHMP kinases
- cirQ (BEV36898.1): lyase. predicted role: biosynthetic, additional
- cirA11 (BEV36899.1): nonribosomal peptide synthethase. predicted role: biosynthetic, additional; domain order Condensation_LCL
- cirA12 (BEV36900.1): thioesterase. predicted role: biosynthetic, additional; domain order Thioesterase
- BEV36901.1: NAD:arginine ADP-ribosyltransferase
- BEV36902.1: hypothetical protein
- BEV36903.1: hypothetical protein
- BEV36904.1: hypothetical protein
- BEV36905.1: hypothetical protein
- BEV36906.1: SUKH-4 immunity protein
- BEV36907.1: hypothetical protein
- BEV36908.1: penicillin amidase
- BEV36909.1: hypothetical protein
- BEV36910.1: pyridoxal-phosphate dependent enzyme. predicted role: biosynthetic, additional; domains PALP
- BEV36911.1: hypothetical protein
- BEV36912.1: hypothetical protein
- BEV36913.1: ABC transporter. predicted role: transport
- BEV36914.1: Bacterial regulatory proteins, gntR family. predicted role: regulatory
- BEV36915.1: zinc-binding dehydrogenase. predicted role: biosynthetic, additional; domain order PKS_ER
- BEV36916.1: flavin containing amine oxidoreductase. predicted role: biosynthetic, additional
- BEV36917.1: flavin containing amine oxidoreductase. predicted role: biosynthetic, additional
- BEV36918.1: nonribosomal peptide synthethase. predicted role: biosynthetic; domain order Condensation_LCL - AMP-binding - PCP - Thioesterase
- BEV36919.1: type I polyketide synthase. predicted role: biosynthetic; domain order PKS_KS(Hybrid-KS) - PKS_AT - PKS_DH - PKS_KR
- BEV36920.1: fatty acid hydroxylase
- BEV36921.1: hypothetical protein
- BEV36922.1: hypothetical protein
- BEV36923.1: hypothetical protein
- BEV36924.1: metallopeptidase
- BEV36925.1: hypothetical protein
- BEV36926.1: hypothetical protein
- BEV36927.1: cytochrome P450. predicted role: biosynthetic, additional; domains p450

References: doi:10.1002/chem.202400271, doi:10.1080/00021369.1982.10865329